Pathway: protoheme biosynthesis
Organism: Synechococcus sp. (strain RCC307)

Class: Porphyrin-containing compound metabolism

Sub-pathway: protoheme from protoporphyrin-IX
Step 1 of 1: Ferrochelatase, gene hemH (SynRCC307_0854), UniProt A5GS98, EC 4.98.1.1
  heme b + 2 H(+) = protoporphyrin IX + Fe(2+) [RHEA:22584]
  Location: Cytoplasm
  Function: Catalyzes the ferrous insertion into protoporphyrin IX.
  Evidence for the pathway: by sequence model
